MNXR129453: prostaglandin-F synthase

Reaction: NADH (MNXM10) + H(+) (MNXM1) + phenylglyoxal (MNXM75004) = NAD(+) (MNXM8) + 2-hydroxyacetophenone (MNXM9838)
Mass and charge balanced.
Compounds:
- NADH (MNXM10; chebi:57945), C21H27N7O14P2, charge -2, SMILES NC(=O)C1=CN([C@@H]2O[C@H](COP(=O)([O-])OP(=O)([O-])OC[C@H]3O[C@@H](N4C=NC5=C4N=CN=C5N)[C@H](O)[C@@H]3O)[C@@H](O)[C@H]2O)C=CC1
- H(+) (MNXM1; mnx:PROTON), H, charge 1, SMILES [H+]
- phenylglyoxal (MNXM75004; chebi:88868), C8H6O2, charge 0, SMILES O=CC(=O)C1=CC=CC=C1
- NAD(+) (MNXM8; chebi:57540), C21H26N7O14P2, charge -1, SMILES NC(=O)C1=CC=C[N+]([C@@H]2O[C@H](COP(=O)([O-])OP(=O)([O-])OC[C@H]3O[C@@H](N4C=NC5=C4N=CN=C5N)[C@H](O)[C@@H]3O)[C@@H](O)[C@H]2O)=C1
- 2-hydroxyacetophenone (MNXM9838; chebi:28341), C8H8O2, charge 0, SMILES O=C(CO)C1=CC=CC=C1
EC numbers: 1.1.1.188 (prostaglandin-F synthase)

The same reaction in each source database:
- SABIO-RK 10115: NADH + H+ + Phenylglyoxal = NAD+ + 2-Hydroxyacetophenone
